FLII (flightless I homolog (Drosophila))
Signalling relations curated in SPIKE. Organism: Homo sapiens.

Interacts with: DLST (IP) [PMID 16169070]; GRB2 (Y2H) [PMID 17145710]; LRRFIP1 [PMID 9671805]